Ortholog: testis-expressed protein 19
KEGG ortholog K25681
Symbol: TEX19

Functional classification:
- KEGG Orthology (KO) > Brite Hierarchies > Protein families: signaling and cellular processes > Cilium and associated proteins
- Cilium and associated proteins > Motile cilia and associated proteins > Sperm associated proteins

Genes in model organisms:
- Homo sapiens (human): TEX19
- Mus musculus (house mouse): Tex19.2
- Rattus norvegicus (rat): Tex19.2

References:
- Tarabay Y et al. The mammalian-specific Tex19.1 gene plays an essential role in spermatogenesis and placenta-supported development. Hum Reprod 28:2201-14 (2013) PMID:23674551
